# CAPZA3-CAPZB complex

Organism: Homo sapiens
Source: CORUM
Purification: coimmunoprecipitation
Reference: PMID 28104696

Subunits (2):
- CAPZA3 (capping actin protein of muscle Z-line subunit alpha 3): F-actin-capping protein subunit alpha-3
- CAPZB (capping actin protein of muscle Z-line subunit beta): F-actin-capping protein subunit beta

Synonyms: CPalpha3-CPbeta3 complex
Functions: spermatogenesis
